ATXN2 (Homo sapiens): relations recorded in Comparative Toxicogenomics Database
Gene-to-gene relations here were derived automatically, often by joining two papers through a shared chemical. They need not mean that one gene acts on the other.

ATXN2 changes the state of CASP1 [PMID 18403674, 18604214, 23263486]; CCL2 [PMID 19158351, 23263486]; IL1B [PMID 18403674, 18604214, 21051542, 23263486, 36850003]; IL1RN [PMID 23263486, 36850003]; IL6 [PMID 23263486, 36850003]; PARP1 [PMID 23263486, 31152818]; PYCARD [PMID 23263486, 29960001]; TGFB1 [PMID 23263486, 27542954].
ATXN2 controls production of 7,9-dihydro-1H-purine-2,6,8(3H)-trione [PMID 23263486].
ATXN2 has its expression controlled by INS [PMID 28628672].
ATXN2 has its state changed by ABCB1 [PMID 25728017, 28903495]; ALAD [PMID 16341691, 19515364, 20510440, 28903495, 30025905, 30081045]; ALDH2 [PMID 28212632, 28903495]; BACH1 [PMID 28903495, 36096218]; GCLM [PMID 25728017, 28903495]; GSTT1 [PMID 25728017, 28903495]; HECTD4 [PMID 28212632, 28903495]; MT2A [PMID 22005883, 28903495]; MYL2 [PMID 28212632, 28903495]; OGA; SLC11A2 [PMID 25483413, 28903495]; SLC4A7 [PMID 17687451, 28903495]; STIM1 [PMID 24953315, 28903495]; TRPC1 [PMID 24953315, 28903495]; VDR [PMID 19515364, 20692022, 23433214, 28903495].
ATXN2 is affected by (-)-epigallocatechin 3-gallate [PMID 22079256]; 3-isobutyl-1-methyl-7H-xanthine [PMID 28628672]; 4,4'-sulfonyldiphenol [PMID 28628672]; Arsenic [PMID 25304211]; Bisphenol B [PMID 34186270]; FR900359 [PMID 37730182]; N(alpha)-methyl-L-tryptophan [PMID 31054353]; aflatoxin B1 [PMID 30157460]; all-trans-retinoic acid [PMID 33167477]; bisphenol A [PMID 28628672, 31601247]; cadmium atom [PMID 35301059]; cadmium sulfate [PMID 14676411, 21783983]; caffeine [PMID 35688186]; cisplatin [PMID 27392435, 27594783]; coumarin [PMID 35688186]; cyclosporin A [PMID 25562108]; dexamethasone [PMID 28628672]; dicrotophos [PMID 28302478]; doxorubicin [PMID 29803840]; enzyme inhibitor [PMID 23301498]; fulvestrant [PMID 31601247]; gallic acid [PMID 34408198]; hydralazine [PMID 17183730]; indometacin [PMID 28628672]; ivermectin [PMID 32959892].
ATXN2 is affected by lead(0) [PMID 28903495]; potassium chromate [PMID 22079256]; ribonucleotide; urethane [PMID 28818685]; valproic acid [PMID 17183730, 17292431, 25979313, 29154799].